Curated chemical-gene interactions, Comparative Toxicogenomics Database
Organism: Canis lupus familiaris

Interactions in context:
- the compound analog binds to and results in decreased activity of DRD2 protein (PMID 12593651)

Compound: Pyridines (MeSH D011725)
